Curated chemical-gene interactions, Comparative Toxicogenomics Database
Organism: Rattus norvegicus

Interactions in context:
- the compound inhibits the reaction [1-Methyl-4-phenylpyridinium results in increased activity of CASP3 protein] (PMID 12523938)

Effects on cell and tissue processes:
- the compound inhibits the reaction [1-Methyl-4-phenylpyridinium results in decreased positive regulation of aconitate hydratase activity], in Cerebellum, Neurons, Cells, Cultured (PMID 12523938)
- the compound inhibits the reaction [1-Methyl-4-phenylpyridinium results in increased positive regulation of apoptotic process], in Cerebellum, Neurons, Cells, Cultured (PMID 12523938)
- the compound inhibits the reaction [1-Methyl-4-phenylpyridinium results in increased positive regulation of hydrogen peroxide biosynthetic process], in Cerebellum, Neurons, Cells, Cultured (PMID 12523938)
- the compound inhibits the reaction [1-Methyl-4-phenylpyridinium results in decreased positive regulation of mitochondrial electron transport, NADH to ubiquinone], in Cerebellum, Neurons, Cells, Cultured (PMID 12523938)
- the compound inhibits the reaction [1-Methyl-4-phenylpyridinium results in increased positive regulation of superoxide anion generation], in Cerebellum, Neurons, Cells, Cultured (PMID 12523938)

Compound: tetrakis(4-benzoic acid)porphyriniron(III) (MeSH C474019)
